# Gamma-secretase complex, Aph1a-Psen2 variant
Organism: Mus musculus
Complex Portal accession: CPX-4236
Assembly: Heterotetramer

Integral membrane aspartyl protease which performs the intramembrane cleavage of integral membrane proteins such as Notch receptors, clearing the anchors of type-I membrane proteins left in the membrane after shedding of their ectodomain. Cleaves proteins consisting of a single hydrophobic transmembrane helix and with a remaining ectodomain of limited length. Responsible for generating the carboxyl terminus of the amyloid beta-protein (Abeta) from the amyloid protein precursor, App (P12023).

Properties: Consists of a transmembrane horseshoe-shaped structure with Psen2 and Aph1a located at the centre. The heavily glycosylated ectodomain of Ncstn constitutes the bulk of the extracellular region of the complex. This directly interacts with two ends of the horseshoe and is thought to play a role in substrate recognition. Aph1a has been proposed to play a scaffolding role. Psenen is essential for proteolytic activity of the mature complex, and facilitates auto-proteolysis of Psen2 in a long cytosolic loop between its sixth and seventh transmembrane helix. Four variants of this complex exist, with the Aph1a-Psen1 variant (CPX-4234) being the most abundant. There is some evidence for substrate specificity between the variants.

Gene Ontology: Golgi membrane (GO:0000139); endoplasmic reticulum (GO:0005783); plasma membrane (GO:0005886); aspartic endopeptidase activity, intramembrane cleaving (GO:0042500); membrane protein intracellular domain proteolysis (GO:0031293); amyloid precursor protein catabolic process (GO:0042987); Notch receptor processing (GO:0007220); gamma-secretase complex (GO:0070765)

Components:
1. Ncstn (Nicastrin, UniProt P57716), 1 copy
2. Psen2 processed chain (Presenilin-2, UniProt Q61144-PRO_0000025607), 1 copy
3. Psen2 processed chain (Presenilin-2, UniProt Q61144-PRO_0000025608), 1 copy
4. Aph1a (Gamma-secretase subunit APH-1A, UniProt Q8BVF7), 1 copy
5. Psenen (Gamma-secretase subunit PEN-2, UniProt Q9CQR7), 1 copy

EC: 3.4.23
Evidence: biological system reconstruction evidence based on homology evidence used in manual assertion (ECO:0005610)
References: PMID 26280335, PMID 15274632, PMID 10206645